Automatic matches of the figure's words to Homo sapiens gene names (unchecked): PTEN, CTNNB1, CEACAM1, CCL3, STAT1, ARG1, CD163

Caption: Schematic representation of the Wnt and PI3K/AKT pathways involved in macrophage polarization and metastatic progression in the tumor microenvironment of ovarian cancer. The figure illustrates how cancer cells in ovarian tumors release factors into the ascites fluid, including Wnt5a, which binds to Frizzled receptors on naïve macrophages, activating β-catenin signaling and promoting a shift toward an M2 macrophage phenotype. In the tumor cells, the PI3K/AKT/mTORC2 pathway upregulates HO-1, leading to IL-10 production, which further aids in immune modulation and supports the M2 macrophage polarization. The M2 macrophages, characterized by high expression of markers such as ARG1, CD163, TGF-β, CD206, and IL-10, facilitate metastatic progression by promoting cellular interactions via Metadherin and CEACAM1 receptors. The transcriptional activation of β-catenin in both macrophages and cancer cells enhances the transcription of genes associated with immune suppression and metastasis. Key signaling molecules in the M2 macrophages, including CCL3, IL-10, IFN-γ, and NF-κB, contribute to the tumor-promoting environment
Paper: The role of macrophage polarization in ovarian cancer: from molecular mechanism to therapeutic potentials. Chenchen Xu, et al. Front Immunol. 2025;16(NA). PMC12052780, F1
Pathway figure: Wnt and PI3K/AKT pathways involved in macrophage polarization and metastatic progression in the tumor microenvironment of ovarian cancer
